# Mannohexaose
KEGG glycan G06241
Also called: (Man)6

Properties:
* Mass: 990.9
* Composition: (Man)6

Cross-references:
* CCSD
* :
* 9945
* 12901
* 24482
* 29056
* 29821
* 29830
* 32573
* 37885
* 50375
* 50508
* GlyTouCan:
* G98890AB
* JCGGDB:
* JCGG-STR012294

References:
* Tojo M et al. Structure of the D-mannan of Candida stellatoidea IFO 1397 strain. Comparison with that of the phospho-D-mannan of Candida albicans NIH B-792 strain. Carbohydr Res 199:215-26 (1990) PMID:2164449
